Organism: Desulfovibrio desulfuricans G20
Source: RegPrecise 3
Regulator type: Transcription factor
Size: 4 genes in 1 operons
Method: comparative genomics reconstruction; positions are relative to the first gene's start codon

Regulated operons:
- DVU0943-DVU0944-DVU0540-DVU0539. Site: TGGTAACTTTGGTTTGCA at -215 (score 4.8). Genes: DVU0943 (Dde_0876): Uncharacterized membrane protein family UPF0324; DVU0944 (Dde_0877): hypothetical protein; DVU0540 (Dde_0878): integral membrane sensor signal transduction histidine kinase; DVU0539 (Dde_0879): two component, sigma54 specific, transcriptional regulator, Fis family.

Regulon: DVU0539/DVU0946 regulon
Regulator family: Fis
Regulator locus tag: Dde_0879
Regulog: DVU0539/DVU0946 - Desulfovibrionales
